Tricarboxylic acid cycle in Mycobacterium avium (strain 104)

Class: Carbohydrate metabolism

Sub-pathway: succinate from succinyl-CoA (ligase route)
Step 1 of 1: Succinate--CoA ligase [ADP-forming] subunit beta, gene sucC (MAV_1074), UniProt A0QBP0, EC 6.2.1.5
  succinyl-CoA + ADP + phosphate => succinate + ATP + CoA [RHEA:17661]
  succinyl-CoA + GDP + phosphate => GTP + succinate + CoA [RHEA:22120]
  Cofactors: Mg(2+)
  Function: Succinyl-CoA synthetase functions in the citric acid cycle (TCA), coupling the hydrolysis of succinyl-CoA to the synthesis of either ATP or GTP and thus represents the only step of substrate-level phosphorylation in the TCA. The beta subunit provides nucleotide specificity of the enzyme and binds the substrate succinate, while the binding sites for coenzyme A and phosphate are found in the alpha subunit.
  Evidence for the pathway: by sequence model
